Organism: Acinetobacter baumannii (strain SDF)

Sub-pathway: NH(3) and pyruvate from D-alanine
Step 1 of 1: D-amino acid dehydrogenase, gene dadA (ABSDF0116), UniProt B0VNF5, EC 1.4.99.-
  a D-alpha-amino acid + A + H2O = a 2-oxocarboxylate + AH2 + NH4(+) [RHEA:18125]
  Cofactors: FAD

Pathway: D-alanine degradation (amino-acid degradation) in Acinetobacter baumannii (strain SDF).
